Ap3s2 (MGI:MGI:1337060)
Organism: Mus musculus
Type: Gene Ontology causal activity model

Annotated activities:
- Ap3s2 acts causally upstream of or within vesicle-mediated transport [author statement supported by traceable reference: PMID 9714600]
- Ap3s2 acts causally upstream of or within intracellular protein transport [author statement supported by traceable reference: PMID 9714600]
Other statements:
- Ap3s2 (located in trans-Golgi network) [author statement supported by traceable reference: PMID 9714600]